LMO2
Organism: Homo sapiens

Complexes listed under this subunit:
- IGHV3-23 x2, LMO2 x2 [PDB; PDB:4kfz]
- TCF3, TAL1, LMO2, LDB1 [PDB; PDB:2ypa]
- LMO2 x5, LDB1 x5 [PDB; PDB:2xjy, PDB:2xjz]
- Gata1-Tal1-Tcf3-Lmo2 complex: TCF3, GATA1, TAL1, LMO2 [Compleat; PMID 7568177]
- Gata2-Tal1-Tcf3-Lmo2 complex: TCF3, TAL1, GATA2, LMO2 [Compleat; PMID 7568177]
- E-box sequence-binding complex: LMO2, NHLH2, LDB1, BEX2 [CORUM, Compleat; PMID 16314316]
- Ldb1-Lmo2-Gata-1-Tal1-E47 complex: TCF3, GATA1, TAL1, LMO2, LDB1 [Compleat; PMID 9214632]